prostaglandin F2alpha + NADP(+) = prostaglandin H2 + NADPH + H(+)
Rhea reaction RHEA:45312

Participants:
- prostaglandin F2alpha [prostaglandin F2α(1−)]: CHEBI:57404; formula C20H33O5, charge -1; SMILES CCCCC[C@H](O)/C=C/[C@@H]1[C@@H](C/C=C\CCCC(=O)[O-])[C@@H](O)C[C@H]1O
- NADP(+) [NADP(3−)]: CHEBI:58349; formula C21H25N7O17P3, charge -3; SMILES NC(=O)c1ccc[n+]([C@@H]2O[C@H](COP(=O)([O-])OP(=O)([O-])OC[C@H]3O[C@@H](n4cnc5c(N)ncnc54)[C@H](OP(=O)([O-])[O-])[C@@H]3O)[C@@H](O)[C@H]2O)c1
- prostaglandin H2 [prostaglandin H2(1−)]: CHEBI:57405; formula C20H31O5, charge -1; SMILES CCCCC[C@H](O)/C=C/[C@@H]1[C@@H](C/C=C\CCCC(=O)[O-])[C@@H]2C[C@H]1OO2
- NADPH [NADPH(4−)]: CHEBI:57783; formula C21H26N7O17P3, charge -4; SMILES NC(=O)C1=CN([C@@H]2O[C@H](COP(=O)([O-])OP(=O)([O-])OC[C@H]3O[C@@H](n4cnc5c(N)ncnc54)[C@H](OP(=O)([O-])[O-])[C@@H]3O)[C@@H](O)[C@H]2O)C=CC1
- H(+) [hydron]: CHEBI:15378; formula H, charge 1; SMILES [H+]
Reaction SMILES (left to right): CCCCC[C@H](O)/C=C/[C@@H]1[C@@H](C/C=C\CCCC(=O)[O-])[C@@H](O)C[C@H]1O.NC(=O)C1=CC=C[N+]([C@@H]2O[C@H](COP(=O)([O-])OP(=O)([O-])OC[C@H]3O[C@@H](N4C=NC5=C4N=CN=C5N)[C@H](OP(=O)([O-])[O-])[C@@H]3O)[C@@H](O)[C@H]2O)=C1>>CCCCC[C@H](O)/C=C/[C@@H]1[C@@H](C/C=C\CCCC(=O)[O-])[C@@H]2C[C@H]1OO2.NC(=O)C1=CN([C@@H]2O[C@H](COP(=O)([O-])OP(=O)([O-])OC[C@H]3O[C@@H](N4C=NC5=C4N=CN=C5N)[C@H](OP(=O)([O-])[O-])[C@@H]3O)[C@@H](O)[C@H]2O)C=CC1.[H+]
Status: approved, chemically balanced.
Gene Ontology function: GO:0036130 prostaglandin H2 endoperoxidase reductase activity
Cross-references: Reactome R-HSA-2161549.4

Enzymes curated in Swiss-Prot (15 proteins, 11 organisms):
- Bos taurus (Bovine): AKR1C3, Aldo-keto reductase family 1 member C3 (P05980; physiological direction right-to-left; experimental; PMID:1339268); AKR1B1, Aldo-keto reductase family 1 member B1 (P16116; by similarity)
- Homo sapiens (Human): AKR1B1, Aldo-keto reductase family 1 member B1 (P15121; experimental; PMID:19010934); AKR1C3, Aldo-keto reductase family 1 member C3 (P42330; physiological direction right-to-left; experimental; PMID:15047184, PMID:19010934)
- Leishmania major: P100/11E, 9,11-endoperoxide prostaglandin H2 reductase (P22045; experimental; PMID:12633659)
- Mus musculus (Mouse): Akr1b7, Aldo-keto reductase family 1 member B7 (P21300; experimental; PMID:19010934); Akr1b1, Aldo-keto reductase family 1 member B1 (P45376; experimental; PMID:19010934)
- Trypanosoma brucei brucei: 9,11-endoperoxide prostaglandin H2 reductase (Q9GV41; experimental; PMID:11067881)
- Drosophila melanogaster (Fruit fly): Ar1, Aldo-keto reductase 1B (M9PF61; by similarity)
- Oryctolagus cuniculus (Rabbit): AKR1B1, Aldo-keto reductase family 1 member B1 (P15122; by similarity)
- Pongo abelii (Sumatran orangutan) (Pongo pygmaeus abelii): AKR1C3, Aldo-keto reductase family 1 member C3 (Q5R7C9; physiological direction right-to-left; by similarity)
- Rattus norvegicus (Rat): Akr1b1, Aldo-keto reductase family 1 member B1 (P07943; by similarity); Akr1b7, Aldo-keto reductase family 1 member B7 (Q5RJP0; by similarity)
- Sus scrofa (Pig): AKR1B1, Aldo-keto reductase family 1 member B1 (P80276; by similarity)
- Trypanosoma cruzi (strain CL Brener): Tc00.1047053511287.49, 9,11-endoperoxide prostaglandin H2 reductase (Q4DJ07; by similarity)

Literature: PMID:11067881, PMID:15047184, PMID:19010934
